Pathway figure: Summary of the proposed role of Pak1 in mediating stretch-induced CTGF upregulation
Paper: TGFβ receptor I transactivation mediates stretch-induced Pak1 activation and CTGF upregulation in mesangial cells. Guang Chen, et al. J Cell Sci. 2013 Aug 15;126(16):3697-3712. PMC3744028, F9
Automatic matches of the figure's words to Homo sapiens gene names (unchecked): TGFBR1, EGFR, RAC1, PAK1, RHOA

Caption: Summary of the proposed role of Pak1 in mediating stretch-induced CTGF upregulation. Pak1 activation is dependent on TβRI transactivation and activation of Rac1. Pak1 regulates activation of the complementary signaling mediators Smad3 and RhoA/Erk. We previously showed RhoA/Rho-kinase-mediated Raf/MEK/Erk pathway activation through its cytoskeletal effects (). Erk contributes to Smad3 transcriptional activation. Whether it also enables CTGF upregulation through activation of transcriptional cofactors is yet to be determined.
